# TRBV5-4
Organism: Homo sapiens
Identifier: A0A0C4DH59
Protein name: T cell receptor beta variable 5-4

Regulation collected from pathway and interaction resources:
AR (Androgen receptor) regulates transcription of TRBV5-4 [HTRIdb; PMID 20610535]
FOXP3 (Forkhead box protein P3) regulates transcription of TRBV5-4 [HTRIdb; PMID 20554955]

Intercellular roles and location: plasma membrane, receptor